Target: NTNG2
Organism: Homo sapiens
Identifier: Q96CW9
Protein name: Netrin-G2

Regulation collected from pathway and interaction resources:
- LRRC4 (Leucine-rich repeat-containing protein 4) activates NTNG2 [Baccin2019, CellChatDB, HINT, IntAct, KEGG, Lit-BM-17; PMID 21946559]
- Signalling regulators without a cited paper, each acts on NTNG2: HSPB8 [PhosphoPoint]
- TAL1 (T-cell acute lymphocytic leukemia protein 1) induces transcription of NTNG2 [HTRI, HTRIdb, DoRothEA confidence D; PMID 20028976]
- Transcription factors without a cited paper, each regulates transcription of NTNG2: E2F1 [PAZAR, RegNetwork, TRED, DoRothEA confidence A]
- Binding partners, no direction known: EWSR1 [HPRD, SPIKE; PMID 16189514, 16713569]

Intercellular roles and location: adhesion, cell adhesion, cell surface, cell surface ligand, ecm, extracellular, intracellular, ligand, peripheral, plasma membrane, receptor, secreted